# tRNA with a 3' cytidine
KEGG compound C19078

Properties:
  Formula: C14H21N3O11PR(C5H8O6PR)n

Reactions:
  tRNA precursor + CTP <=> tRNA with a 3' cytidine + Diphosphate (R09383, EC 2.7.7.72)
  tRNA with a 3' cytidine + CTP <=> tRNA with a 3' CC end + Diphosphate (R09384, EC 2.7.7.72)

Cross-references:
  PubChem: 124489750
  ChEBI: 82203
